Organism: Saccharomyces cerevisiae S288C
Source: YMDB

Reactions of these enzymes among the pathway's metabolites:
1. Adenosine triphosphate + L-Homoserine => hydron + O-Phosphohomoserine + ADP; enzyme: Homoserine kinase (THR1)
2. O-Phosphohomoserine + water => phosphate + L-Threonine; enzyme: Threonine synthase (THR4)
3. Adenosine triphosphate + L-Aspartic acid => ADP + 4-Phospho-L-aspartic acid; enzyme: Aspartokinase (HOM3)
4. DL-O-Phosphoserine + water => phosphate + L-Serine; enzyme: Phosphoserine phosphatase (SER2)
5. L-Serine + 5,6,7,8-Tetrahydrofolic acid <=> Glycine + water + 5,10-Methylene-THF; enzyme: Serine hydroxymethyltransferase, mitochondrial (SHM1)
6. L-Serine + Tetrahydrofolic acid => water + Glycine + 5,10-Methylene-THF; enzyme: Serine hydroxymethyltransferase, mitochondrial (SHM1)
7. O-Phospho-L-serine + water => L-Serine + phosphate; enzyme: Phosphoserine phosphatase (SER2)

Proteins:
Glycine dehydrogenase [decarboxylating], mitochondrial (GCV2, YMR189W, P49095); Serine hydroxymethyltransferase, cytosolic (SHM2, YLR058C, P37291); Serine hydroxymethyltransferase, mitochondrial (SHM1, YBR263W, P37292); Low specificity L-threonine aldolase (GLY1, YEL046C, P37303); 5-aminolevulinate synthase, mitochondrial (HEM1, YDR232W, P09950); Alanine--glyoxylate aminotransferase 1 (AGX1, YFL030W, P43567); Dihydrolipoyl dehydrogenase, mitochondrial (LPD1, YFL018C, P09624); Alcohol dehydrogenase 3, mitochondrial (ADH3, YMR083W, P07246); Alcohol dehydrogenase 1 (ADH1, YOL086C, P00330); Alcohol dehydrogenase 4 (ADH4, YGL256W, P10127); Alcohol dehydrogenase 5 (ADH5, YBR145W, P38113); Alcohol dehydrogenase 2 (ADH2, YMR303C, P00331); Aspartate-semialdehyde dehydrogenase (HOM2, YDR158W, P13663); Cystathionine gamma-lyase (CYS3, YAL012W, P31373); D-3-phosphoglycerate dehydrogenase 2 (SER33, YIL074C, P40510); Threonine dehydratase, mitochondrial (ILV1, YER086W, P00927); Catabolic L-serine/threonine dehydratase (CHA1, YCL064C, P25379); Phosphoserine aminotransferase (SER1, YOR184W, P33330); Aminomethyltransferase, mitochondrial (GCV1, YDR019C, P48015); L-serine dehydratase (SDL1, YIL167W, P0CF21); Homoserine kinase (THR1, YHR025W, P17423); Aspartokinase (HOM3, YER052C, P10869); CDP-diacylglycerol--serine O-phosphatidyltransferase (CHO1, YER026C, P08456); Phosphoserine phosphatase (SER2, YGR208W, P42941); Cystathionine beta-synthase (CYS4, YGR155W, P32582); Tryptophan synthase (TRP5, YGL026C, P00931); Threonine synthase (THR4, YCR053W, P16120); Homoserine dehydrogenase (HOM6, YJR139C, P31116); D-3-phosphoglycerate dehydrogenase 1 (SER3, YER081W, P40054); D-serine dehydratase (DSD1, YGL196W, P53095)

Metabolites:
Glycine; Glyoxylic acid; L-aspartic 4-semialdehyde; 1,3-Diaminopropane; L-Cysteine; 2-Ketobutyric acid; DL-O-Phosphoserine; 5-Aminolevulinic acid; Ammonia; L-Homoserine; L-Serine; 4-Phospho-L-aspartic acid; L-Tryptophan; Tetrahydrofolic acid; Pyruvaldehyde; Pyruvic acid; L-Threonine; Choline; L-Cystathionine; O-Phosphohomoserine; 5,10-Methylene-THF; D-Serine; L-Allothreonine; Phosphohydroxypyruvic acid; 5,6,7,8-Tetrahydrofolic acid; L-2-amino-3-oxobutanoic acid; 3-phospho-D-glyceric acid; O-Phospho-L-serine; (6R)-5,10-methylenetetrahydrofolic acid; Aminoacetone; L-Aspartic acid; Carbon dioxide; 2-oxobutanoate; L-aspartate 4-semialdehyde; L-2-amino-3-oxobutanoate; Glyoxylate; pyruvate; 4-phospho-L-aspartate; 5-aminolevulinate; PS(16:0/16:0); PS(18:0/18:1(9Z))

Pathway: Glycine, serine and threonine metabolism